Pathway figure: Autophagy-related signaling pathways are involved in cancer (Review)
Paper: Autophagy-related signaling pathways are involved in cancer (Review). Caixia Chen, et al. Exp Ther Med. 2021 Jul;22(1):710. PMC8120650, F5
Candidate Homo sapiens genes, from OCR of the figure and alias matching: BCL2, CDC42, EGF, EIF2A, ATF4, LAMP1, LAMP2, KEAP1, MT-CO2, ATG5

Caption: MAPK signaling pathway in autophagy and cancer. The MAPK signaling pathway mainly includes three subfamilies: ERK, JNK/SAPKII and p38-MAPK. JNK may regulate autophagy through Beclin-dependent and -independent signaling. When cells are stimulated by signals from growth factors, mitogens and stimuli, the ERK pathway is activated by the Ras-Raf-MEK1/2-ERK cascade. Extracellular stimulation (including inflammatory factors, endotoxin, osmotic pressure, chemotherapy and ultraviolet) or intracellular stimulation (including oxidative stress and heavy metals) activates MAPK p38 through the TAK1-MKK6-p38 and ASKK1-MKK3-p38 cascades, respectively.
